Data on one enzyme class from the literature (BRENDA)

Substrates and products:
- Ala-Ala-Phe-Arg-7-amido-4-methylcoumarin + H2O -> Ala-Ala-Phe-Arg + 7-amino-4-methylcoumarin (Glu12 is responsible for substrate binding); Pyrococcus horikoshii, Pyrococcus horikoshii DSM 12428 [Zhan 2011]
- L-Ala-7-amido-4-methylcoumarin + H2O -> L-Ala + 7-amino-4-methylcoumarin (the specific activity for hydrolyzing L-Arg-7-amido-4-methylcoumarin is 90times to 300times higher than those hydrolyzing L-Asp-7-amido-4-methylcoumarin, L-Ala-7-amido-4-methylcoumarin, L-Val-7-amido-4-methylcoumarin, L-Phe-7-amido-4-methylcoumarin or L-Ser-7-amido-4-methylcoumarin. Arginine, phenylalanine, alanine, valine, aspartate, and serine substrates are hydrolyzed with decreasing efficiency, in that order); Pyrococcus horikoshii, Pyrococcus horikoshii DSM 12428, Pyrococcus horikoshii OT-3 [Zhan 2014]
- L-Arg-7-amido-4-methylcoumarin + H2O -> L-Arg + 7-amino-4-methylcoumarin (the enzyme is also identified as an cysteine endopeptidase. Activity with the endopeptidase substrate Ala-Ala-Phe-Arg-7-amido-4-methylcoumarin is 10% compared to the activity with the aminopeptidase substrate L-Arg-7-amido-4-methylcoumarin. The enzyme exhibits primal aminopeptidase activity. The specific activity for hydrolyzing L-Arg-7-amido-4-methylcoumarin is 90times to 300times higher than those hydrolyzing L-Asp-7-amido-4-methylcoumarin, L-Ala-7-amido-4-methylcoumarin, L-Val-7-amido-4-methylcoumarin, L-Phe-7-amido-4-methylcoumarin or L-Ser-7-amido-4-methylcoumarin. Arginine, phenylalanine, alanine, valine, aspartate, and serine substrates are hydrolyzed with decreasing efficiency, in that order); Pyrococcus horikoshii, Pyrococcus horikoshii DSM 12428, Pyrococcus horikoshii OT-3 [Zhan 2014]
- L-Asp-7-amido-4-methylcoumarin + H2O -> L-Asp + 7-amino-4-methylcoumarin (the specific activity for hydrolyzing L-Arg-7-amino-4-methylcoumarin is 90times to 300times higher than those hydrolyzing L-Asp-7-amino-4-methylcoumarin, L-Ala-7-amino-4-methylcoumarin, L-Val-7-amino-4-methylcoumarin, L-Phe-7-amino-4-methylcoumarin or L-Ser-7-amino-4-methylcoumarin. Arginine, phenylalanine, alanine, valine, aspartate, and serine substrates are hydrolyzed with decreasing efficiency, in that order); Pyrococcus horikoshii, Pyrococcus horikoshii DSM 12428, Pyrococcus horikoshii OT-3 [Zhan 2014]
- L-Phe-7-amido-4-methylcoumarin + H2O -> L-Phe + 7-amino-4-methylcoumarin (the specific activity for hydrolyzing L-Arg-7-amido-4-methylcoumarin is 90times to 300times higher than those hydrolyzing L-Asp-7-amido-4-methylcoumarin, L-Ala-7-amido-4-methylcoumarin, L-Val-7-amido-4-methylcoumarin, L-Phe-7-amido-4-methylcoumarin or L-Ser-7-amido-4-methylcoumarin. Arginine, phenylalanine, alanine, valine, aspartate, and serine substrates are hydrolyzed with decreasing efficiency, in that order); Pyrococcus horikoshii, Pyrococcus horikoshii DSM 12428, Pyrococcus horikoshii OT-3 [Zhan 2014]
- L-Ser-7-amido-4-methylcoumarin + H2O -> L-Ser + 7-amino-4-methylcoumarin (the specific activity for hydrolyzing L-Arg-7-amino-4-methylcoumarin is 90times to 300times higher than those hydrolyzing L-Asp-7-amido-4-methylcoumarin, L-Ala-7-amido-4-methylcoumarin, L-Val-7-amido-4-methylcoumarin, L-Phe-7-amido-4-methylcoumarin or L-Ser-7-amido-4-methylcoumarin. Arginine, phenylalanine, alanine, valine, aspartate, and serine substrates are hydrolyzed with decreasing efficiency, in that order); Pyrococcus horikoshii, Pyrococcus horikoshii DSM 12428, Pyrococcus horikoshii OT-3 [Zhan 2014]
- L-Val-7-amido-4-methylcoumarin + H2O -> L-Val + 7-amino-4-methylcoumarin (the specific activity for hydrolyzing L-Arg-7-amido-4-methylcoumarin is 90times to 300times higher than those hydrolyzing L-Asp-7-amido-4-methylcoumarin, L-Ala-7-amido-4-methylcoumarin, L-Val-7-amido-4-methylcoumarin, L-Phe-7-amido-4-methylcoumarin or L-Ser-7-amido-4-methylcoumarin. Arginine, phenylalanine, alanine, valine, aspartate, and serine substrates are hydrolyzed with decreasing efficiency, in that order); Pyrococcus horikoshii [Zhan 2014]

Metals and ions:
- Ca2+ (5 mM, 29% inhibition of protease activity); Pyrococcus horikoshii [Zhan 2014]
- Co2+ (0.2 mM, 75% inhibition of protease activity); Pyrococcus horikoshii [Zhan 2014]
- Cu2+ (0.2 mM, 57% inhibition of protease activity); Pyrococcus horikoshii [Zhan 2014]
- Fe3+ (0.2 mM, 27% inhibition of protease activity); Pyrococcus horikoshii [Zhan 2014]
- K+ (5 mM, 19% inhibition of protease activity); Pyrococcus horikoshii [Zhan 2014]
- Mg2+ (5 mM, 10% inhibition of protease activity); Pyrococcus horikoshii [Zhan 2014]
- Mn2+ (5 mM, 81% inhibition of protease activity); Pyrococcus horikoshii [Zhan 2014]
- Na+ (5 mM, 28% inhibition of protease activity); Pyrococcus horikoshii [Zhan 2014]
- Ni2+ (0.2 mM, 84% inhibition of protease activity); Pyrococcus horikoshii [Zhan 2014]
- Zn2+ (0.2 mM, 63% inhibition of protease activity); Pyrococcus horikoshii [Zhan 2014]

Inhibitors (-):
- iodoacetamide (strongly inhibits the peptidase activity, confirming that Cys100 is a nucleophilic residue); Pyrococcus horikoshii [Zhan 2014]

Localisation:
- intracellular; Pyrococcus horikoshii [Du 2000]

Variants:
- E12T (protease activity of E12T is 3.8 fold higher than that of wild-type enzyme. The mutant is more stable than wild-type at 85°C); Pyrococcus horikoshii [Zhan 2011]
- Y120P (kat and kat/Km of the mutant enzyme with L-Arg-7-amino-4-methylcoumarin are about 7 and 7.8times higher than that of the wild type enzyme, respectively); Pyrococcus horikoshii [Zhan 2014]

Subunits:
- dodecamer; Pyrococcus horikoshii [Zhan 2014]
- hexamer (in the crystal, the enzyme forms a hexameric ring structure, and the active sites are formed at the interfaces between three pairs of monomers); Pyrococcus horikoshii [Du 2000]

Molecular weight:
- 200000 Da (the most active form of the protein is a partially SDS-resistant, multimeric complex); Pyrococcus horikoshii [Du 2000]
- 240000 Da (non-denaturing PAGE); Pyrococcus horikoshii [Zhan 2014]

pH optimum:
- 7.5 (assay at); Pyrococcus horikoshii [Zhan 2011]

Temperature optimum:
- 85 °C (assay at); Pyrococcus horikoshii [Zhan 2011]

Thermal stability:
- 85 °C (mutant enzyme E12T is more stable than wild-type at 85°C); Pyrococcus horikoshii [Zhan 2011]

Crystal structure:
- crystal structure at 2 A resolution; Pyrococcus horikoshii [Du 2000]

Cloning:
- expression in Escherichia coli; Pyrococcus horikoshii [Zhan 2014]

Enzyme: EC 3.4.11.B7: arginyl aminopeptidase PH1704.
Protein:
- PH1704 (O59413); Pyrococcus horikoshii, Pyrococcus horikoshii DSM 12428 [Zhan 2011, Zhan 2014, Du 2000]
Names used:
- arginine-specific aminopeptidase; Pyrococcus horikoshii [Zhan 2014]
- PH1704; Pyrococcus horikoshii [Du 2000]
- PH1704 protease (ambiguous, the recombinant protein is also identified as a cysteine endopeptidase); Pyrococcus horikoshii [Zhan 2014]

References:
[Zhan 2011] Zhan, D.; Han, W.; Feng, Y. Experimental and computational studies indicate the mutation of Glu12 to increase the thermostability of oligomeric protease from Pyrococcus horikoshii (2011), J. Mol. Model., 17, 1241-1249.
[Zhan 2014] Zhan, D.; Bai, A.; Yu, L.; Han, W.; Feng, Y. Characterization of the PH1704 protease from Pyrococcus horikoshii OT3 and the critical functions of Tyr120 (2014), PLoS One, 9, e103902.
[Du 2000] Du, X.; Choi, I.G.; Kim, R.; Wang, W.; Jancarik, J.; Yokota, H.; Kim, S.H. Crystal structure of an intracellular protease from Pyrococcus horikoshii at 2 A resolution (2000), Proc. Natl. Acad. Sci. USA, 97, 14079-14084.